EC 2.7.3.3: arginine kinase (BRENDA) (part 5 of 11)
Reaction: ATP + L-arginine = ADP + Nomega-phospho-L-arginine

KM (continued):
- 2.1 mM for Nomega-phospho-L-Arg (at pH 8.0 and 25°C); Myxococcus xanthus [Bragg 2012]
- 2.17 mM for ATP (pH 7.9, 25°C, mutant enzyme K193G); Crassostrea sp. [Fujimoto 2005]
- 2.22 mM for ATP; Musca domestica [Rockstein 1972]
- 2.31 mM for Nomega-phospho-L-Arg (isoform arginine kinase 1); Ctenocephalides felis [Werr 2009]
- 2.33 mM for ATP (purified recombinant enzyme); Metapenaeus ensis [Wang 2009]
- 2.35 mM for ATP (pH 7.5, 26°C); Steinernema carpocapsae [Platzer 1999]
- 2.38 mM for ATP (mutant enzyme I121G, in 100 mM Tris, pH 8.0, at 30°C); Locusta migratoria manilensis [Wu 2012]
- 2.42 mM for ATP (mutant enzyme L113G, in 100 mM Tris, pH 8.0, at 30°C); Locusta migratoria manilensis [Li 2013]
- 2.5-3 mM for L-Arg (mutant enzyme I121K, in 100 mM Tris, pH 8.0, at 30°C); Locusta migratoria manilensis [Wu 2012]
- 2.54 mM for ATP (pH 7.9, 25°C, mutant enzyme N62D/K193R); Crassostrea sp. [Fujimoto 2005]
- 2.67 mM for L-Arg (mutant enzyme F315A); Apostichopus japonicus [Zhang 2006b]
- 2.72 mM for L-Arg (isoform AK2 mutant G54A, in 100 mM Tris/HCl (pH 8.0), at 25°C); Sabellastarte spectabilis [Uda 2010]
- 2.726 mM for L-Arg (mutant enzyme Q53A/D57A, in 100 mM Tris, pH 8.0, at 30°C); Apostichopus japonicus [Wu 2011]
- 2.76 mM for ATP (mutant enzyme F315A); Apostichopus japonicus [Zhang 2006b]
- 2.796 mM for L-arginine ethyl ester (recombinant enzyme, in 50 mM TrisHCl pH 7.5, at 22°C); Lucilia cuprina [Ilg 2012]
- 2.82 mM for L-Arg (25°C, native enzyme); Octopus vulgaris [Suzuki 2000]
- 2.84 mM for ATP (pH 8.6, 30°C, mutant enzyme P272R); Locusta migratoria manilensis [Wu 2008a]
- 2.85 mM for L-Arg (pH 8.6, 30°C, mutant enzyme P272R); Locusta migratoria manilensis [Wu 2008a]
- 2.98 mM for L-Arg (mutant enzyme L113D, in 100 mM Tris, pH 8.0, at 30°C); Locusta migratoria manilensis [Li 2013]
- 2.99 mM for ATP (wild type enzyme isoform AK2, using D-arginine as cosubstrate, in 100 mM Tris/HCl (pH 8.0), at 25°C); Sabellastarte spectabilis [Uda 2010]
- 22 mM for L-canavanine (37°C); Manduca sexta [Rosenthal 1977]
- 27 mM for L-phosphocanavanine (37°C); Manduca sexta [Rosenthal 1977]
- 3.04 mM for L-Arg (mutant enzyme I121D, in 100 mM Tris, pH 8.0, at 30°C); Locusta migratoria manilensis [Wu 2012]
- 3.05 mM for L-arginine (pH 8.0, 30°C, recombinant mutant T273A); Locusta migratoria manilensis [Wu 2014]
- 3.092 mM for ATP (mutant enzyme Q53A/D57A, in 100 mM Tris, pH 8.0, at 30°C); Apostichopus japonicus [Wu 2011]
- 3.14 mM for D-Arg (isoform AK2 mutant L64I, in 100 mM Tris/HCl (pH 8.0), at 25°C); Sabellastarte spectabilis [Uda 2010]
- 3.18 mM for L-arginine (pH 8.0, 30°C, recombinant mutant T273G); Locusta migratoria manilensis [Wu 2014]
- 3.25 mM for L-Arg (mutant enzyme L113K, in 100 mM Tris, pH 8.0, at 30°C); Locusta migratoria manilensis [Li 2013]
- 3.45 mM for L-Arg; Nautilus pompilius [Suzuki 2000]
- 3.45 mM for L-Arg (25°C, mutant enzyme S63G); Octopus vulgaris [Suzuki 2000]
- 3.49 mM for ATP (isoform AK2 mutant G54S, using D-arginine as cosubstrate, in 100 mM Tris/HCl (pH 8.0), at 25°C); Sabellastarte spectabilis [Uda 2010]
- 3.5 mM for Nomega-phospho-L-Arg (pH 7.2, 25°C); Sthenoteuthis oualaniensis [Storey 1977]
- 3.56 mM for ATP (mutant enzyme I121K, in 100 mM Tris, pH 8.0, at 30°C); Locusta migratoria manilensis [Wu 2012]
- 3.6 mM for L-Arg (37°C, H60G mutant of domain 2); Corbicula japonica [Suzuki 2003]
- 3.68 mM for ATP (mutant enzyme L113D, in 100 mM Tris, pH 8.0, at 30°C); Locusta migratoria manilensis [Li 2013]
- 3.69 mM for L-Arg (wild type enzyme isoform AK2, in 100 mM Tris/HCl (pH 8.0), at 25°C); Sabellastarte spectabilis [Uda 2010]
- 3.7 mM for L-arginine (pH 7.5, 30°C, arginine kinase TcAK2); Tribolium castaneum [Zhang 2020]
- 3.7-5 mM for ATP (pH 7.9, 25°C, mutant enzyme N62G/K193G); Crassostrea sp. [Fujimoto 2005]
- 3.72 mM for ATP (isoform AK2 mutant L64V, using D-arginine as cosubstrate, in 100 mM Tris/HCl (pH 8.0), at 25°C); Sabellastarte spectabilis [Uda 2010]
- 3.78 mM for L-Arg (pH 8.6, 30°C, mutant enzyme P272G); Locusta migratoria manilensis [Wu 2008a]
- 3.98 mM for L-Arg (pH 8.6, 30°C, mutant enzyme Y75F/P272G); Locusta migratoria manilensis [Wu 2008a]
- 30 mM for N-acetyl-L-Arg; Sabella pavonina [Robin 1971]
- 34.3 mM for L-Arg (25°C); Sabellastarte spectabilis [Uda 2007]
- 35.4 mM for L-Arg (25°C); Sabellastarte spectabilis [Uda 2007]
- 4.06 mM for ATP (mutant enzyme I121D, in 100 mM Tris, pH 8.0, at 30°C); Locusta migratoria manilensis [Wu 2012]
- 4.15 mM for ATP (mutant enzyme L113K, in 100 mM Tris, pH 8.0, at 30°C); Locusta migratoria manilensis [Li 2013]
- 4.2 mM for ATP (pH 8.6, 30°C, mutant enzyme Y75F/P272G); Locusta migratoria manilensis [Wu 2008a]
- 4.2 mM for L-Arg (the reaction mixture contains 100 mM Tris/HCl (pH 8), 750 mM KCl, 250 mM Mg-acetate, 25 mM phosphoenolpyruvate made up in 100 mM imidazole/HCl (pH 7), 5 mM NADH made up in Tris/HCl (pH 8), pyruvate kinase/lactate dehydrogenase mixture made up in 100 mM imidazole/HCl (pH 7), 100 mM ATP made up in 100 mM imidazole/HCl (pH 7), and recombinant enzyme, at 25°C); Sabellastarte spectabilis [Uda 2007]
- 4.4 mM for D-Arg (isoform AK2 mutant G54A, in 100 mM Tris/HCl (pH 8.0), at 25°C); Sabellastarte spectabilis [Uda 2010]
- 5.07 mM for L-Arg (isoform AK2 mutant Y89Q, in 100 mM Tris/HCl (pH 8.0), at 25°C); Sabellastarte spectabilis [Uda 2010]
- 6.45 mM for D-Arg (isoform AK2 mutant Y89Q, in 100 mM Tris/HCl (pH 8.0), at 25°C); Sabellastarte spectabilis [Uda 2010]
- 6.45 mM for L-Arg (isoform AK2 mutant L64V, in 100 mM Tris/HCl (pH 8.0), at 25°C); Sabellastarte spectabilis [Uda 2010]
- 6.7 mM for L-canavanine; Periplaneta americana [Brown 2004b]
- 8.458 mM for L-arginine (mutant enzyme F63G); Apostichopus japonicus [Uda 2004]
- 9 mM for D-Arg (wild type enzyme, in 100 mM Tris/HCl (pH 8.0), at 25°C); Sabellastarte spectabilis [Uda 2010]
- 9.34 mM for D-Arg (isoform AK2 mutant G54S, in 100 mM Tris/HCl (pH 8.0), at 25°C); Sabellastarte spectabilis [Uda 2010]
- 9.55 mM for D-Arg (isoform AK2 mutant L64V, in 100 mM Tris/HCl (pH 8.0), at 25°C); Sabellastarte spectabilis [Uda 2010]

kcat:
- 0.00229 s-1 for ATP (mutant enzyme L65G); Apostichopus japonicus [Uda 2004]
- 0.00229 s-1 for L-arginine (mutant enzyme L65G); Apostichopus japonicus [Uda 2004]
- 0.005 s-1 for ATP (mutant enzyme E314V); Apostichopus japonicus [Uda 2004]
- 0.005 s-1 for L-arginine (mutant enzyme E314V); Apostichopus japonicus [Uda 2004]
- 0.0329 s-1 for ATP (mutant enzyme D62_F63delinsDGF); Apostichopus japonicus [Uda 2004]
- 0.0329 s-1 for L-arginine (mutant enzyme D62_F63delinsDGF); Apostichopus japonicus [Uda 2004]
- 0.08 s-1 for L-Arg (mutant enzyme S312G/E314V/F315D/E317A/S318A/G321S); Apostichopus japonicus [Zhang 2006b]
- 0.093 s-1 for Nomega-phospho-L-Arg (at pH 8.0 and 25°C); Myxococcus xanthus [Bragg 2012]
- 0.19 s-1 for ATP (mutant enzyme H284A, pH and temperature not specified in the publication); Daphnia magna [Rao 2020]
- 0.19 s-1 for L-arginine (mutant enzyme H284A, pH and temperature not specified in the publication); Daphnia magna [Rao 2020]
- 0.27 s-1 for ADP (mutant enzyme E225Q/E314Q); Limulus polyphemus [Pruett 2003]
- 0.27 s-1 for N5-(N-phosphonocarbamimidoyl)-L-ornithine (mutant enzyme E225Q/E314Q); Limulus polyphemus [Pruett 2003]
- 0.34 s-1 for ADP (mutant enzyme E225D); Limulus polyphemus [Pruett 2003]
- 0.34 s-1 for N5-(N-phosphonocarbamimidoyl)-L-ornithine (mutant enzyme E225D); Limulus polyphemus [Pruett 2003]
- 0.37 s-1 for ADP (mutant enzyme E314Q); Limulus polyphemus [Pruett 2003]
- 0.37 s-1 for N5-(N-phosphonocarbamimidoyl)-L-ornithine (mutant enzyme E314D); Limulus polyphemus [Pruett 2003]
- 0.443 s-1 for ATP (mutant enzyme R193G); Apostichopus japonicus [Uda 2004]
- 0.443 s-1 for L-arginine (mutant enzyme R193G); Apostichopus japonicus [Uda 2004]
- 0.45 s-1 for ADP (mutant enzyme E225Q); Limulus polyphemus [Pruett 2003]
- 0.45 s-1 for N5-(N-phosphonocarbamimidoyl)-L-ornithine (mutant enzyme E225Q); Limulus polyphemus [Pruett 2003]
- 0.833 s-1 for L-Arg (mutant enzyme F315Y); Apostichopus japonicus [Zhang 2006b]
- 0.913 s-1 for ATP (mutant enzyme D62G); Apostichopus japonicus [Uda 2004]
- 0.913 s-1 for L-arginine (mutant enzyme D62G); Apostichopus japonicus [Uda 2004]
- 1.02 s-1 for L-Arg (mutant enzyme F315A); Apostichopus japonicus [Zhang 2006b]
- 1.1 s-1 for L-Arg (wild type enzyme); Apostichopus japonicus [Zhang 2006b]
- 1.11 s-1 for ADP (pH 8, 25°C); Desulfotalea psychrophila [Andrews 2008]
- 1.11 s-1 for omega-N-phospho-L-arginine (pH 8, 25°C); Desulfotalea psychrophila [Andrews 2008]
- 10.26 s-1 for L-Arg (mutant enzyme D57A, in 100 mM Tris, pH 8.0, at 30°C); Apostichopus japonicus [Wu 2011]
- 104 s-1 for ATP (pH 8.0, 25°C, recombinant His6-tagged isozyme AK1); Tetrahymena pyriformis [Michibata 2014]
- 104 s-1 for L-Arg (wild type one-domain-enzyme D1, in 100 mM Tris/HCl, pH 8.0 at 25°C); Anthopleura japonica [Tada 2010]
- 104 s-1 for L-arginine (pH 8.0, 25°C, recombinant His6-tagged isozyme AK1); Tetrahymena pyriformis [Michibata 2014]
- 105.6 s-1 for L-Arg (mutant enzyme L113G, in 100 mM Tris, pH 8.0, at 30°C); Locusta migratoria manilensis [Li 2013]
- 108 s-1 for L-arginine (pH 8.0, 15°C, recombinant enzyme); Neocaridina denticulata [Suzuki 2014]
- 109.8 s-1 for L-Arg (mutant enzyme I121G, in 100 mM Tris, pH 8.0, at 30°C); Locusta migratoria manilensis [Wu 2012]
- 11.4 s-1 for ATP (pH 8.0, 25°C, recombinant enzyme); Caenorhabditis elegans [Fraga 2015]
- 11.4 s-1 for L-arginine (pH 8.0, 25°C, recombinant enzyme); Caenorhabditis elegans [Fraga 2015]
- 116 s-1 for ADP (mutant enzyme R312G/E314V/H315D/E317A/E319V); Limulus polyphemus [Pruett 2003]
- 116 s-1 for N5-(N-phosphonocarbamimidoyl)-L-ornithine (mutant enzyme R312G/E314V/H315D/E317A/E319V); Limulus polyphemus [Pruett 2003]
- 12.7 s-1 for L-arginine (pH 7.5, 30°C, arginine kinase TcAK2); Tribolium castaneum [Zhang 2020]
- 121 s-1 for D-Arg (isoform AK2 mutant G54A, in 100 mM Tris/HCl (pH 8.0), at 25°C); Sabellastarte spectabilis [Uda 2010]
- 121 s-1 for L-Arg (isoform AK2 mutant G54A, in 100 mM Tris/HCl (pH 8.0), at 25°C); Sabellastarte spectabilis [Uda 2010]
- 123 s-1 for L-Arg (mutant two-domain-enzyme D1-D2(Y68G), in 100 mM Tris/HCl, pH 8.0 at 25°C); Anthopleura japonica [Tada 2010]
- 126.2 s-1 for ATP (pH 8.6, 30°C, mutant enzyme Y75F); Locusta migratoria manilensis [Wu 2008a]
- 129 s-1 for ATP (recombinant wild-type enzyme with MBP tag. The intact 2D/wild-type enzyme has a higher catalytic constant than the isolated domains); Anthopleura japonica [Tada 2008]
- 129 s-1 for L-Arg (recombinant wild-type enzyme with MBP tag); Anthopleura japonica [Tada 2008]
- 13.09 s-1 for L-Arg (mutant enzyme Q53A, in 100 mM Tris, pH 8.0, at 30°C); Apostichopus japonicus [Wu 2011]
- 13.7 s-1 for L-Arg (isolated domain 2, in 100 mM Tris-HCl (pH 8.0), at 25°C); Abyssogena kaikoi [Suzuki 2012]
- 134 s-1 for L-arginine (pH 8.0, 17.5°C, recombinant enzyme); Neocaridina denticulata [Suzuki 2014]
- 139 s-1 for L-Arg; Manduca sexta [Rosenthal 1977]
- 140 s-1 for ADP (wild-type enzyme); Limulus polyphemus [Pruett 2003]
- 140 s-1 for N5-(N-phosphonocarbamimidoyl)-L-ornithine (wild-type enzyme); Limulus polyphemus [Pruett 2003]
- 140.7 s-1 for ATP (pH 8.6, 30°C, mutant enzyme Y75D); Locusta migratoria manilensis [Wu 2008a]
- 141.3 s-1 for ATP (pH 8.6, 30°C, mutant enzyme Y75D/P272R); Locusta migratoria manilensis [Wu 2008a]
- 143.2 s-1 for ATP (pH 8.0, 30°C, recombinant mutant T273D); Locusta migratoria manilensis [Wu 2014]
- 143.2 s-1 for L-arginine (pH 8.0, 30°C, recombinant mutant T273D); Locusta migratoria manilensis [Wu 2014]
- 146.1 s-1 for Nomega-phospho-L-arginine (pH 7.5, 30°C, arginine kinase TcAK2); Tribolium castaneum [Zhang 2020]
- 15.67 s-1 for L-Arg (mutant enzyme F315Y); Apostichopus japonicus [Zhang 2006b]
- 15.95 s-1 for L-Arg (mutant enzyme D57E, in 100 mM Tris, pH 8.0, at 30°C); Apostichopus japonicus [Wu 2011]
- 151.2 s-1 for L-Arg (mutant enzyme I121L, in 100 mM Tris, pH 8.0, at 30°C); Locusta migratoria manilensis [Wu 2012]
- 151.3 s-1 for ATP (pH 8.0, 30°C, recombinant mutant T273S); Locusta migratoria manilensis [Wu 2014]
- 151.3 s-1 for L-arginine (pH 8.0, 30°C, recombinant mutant T273S); Locusta migratoria manilensis [Wu 2014]
- 152.2 s-1 for L-Arg (mutant enzyme L113I, in 100 mM Tris, pH 8.0, at 30°C); Locusta migratoria manilensis [Li 2013]
- 157 s-1 for L-Arg (wild type one-domain-enzyme D2, in 100 mM Tris/HCl, pH 8.0 at 25°C); Anthopleura japonica [Tada 2010]
- 159.4 s-1 for ATP; Locusta migratoria manilensis [Wu 2007b]
- 159.4 s-1 for ATP (pH 8.0, 30°C, recombinant wild-type enzyme); Locusta migratoria manilensis [Wu 2014]
- 159.4 s-1 for ATP (pH 8.6, 30°C, recombinant arginine kinase); Locusta migratoria manilensis [Wu 2008a]
- 159.4 s-1 for L-Arg; Locusta migratoria manilensis [Wu 2007a]
- 159.4 s-1 for L-Arg (recombinant wild type enzyme, in 100 mM Tris, pH 8.0, at 30°C); Locusta migratoria manilensis [Wu 2012, Li 2013]
- 159.4 s-1 for L-arginine; Locusta migratoria manilensis [Wu 2007b]
- 159.4 s-1 for L-arginine (pH 8.0, 30°C, recombinant wild-type enzyme); Locusta migratoria manilensis [Wu 2014]
- 163 s-1 for ATP (pH 8.0, 30°C, wild-type enzyme); Locusta migratoria manilensis [Wu 2014]
- 163 s-1 for ATP (pH 8.6, 30°C, native arginine kinase); Locusta migratoria manilensis [Wu 2008a]
- 163 s-1 for L-Arg (native wild type enzyme, in 100 mM Tris, pH 8.0, at 30°C); Locusta migratoria manilensis [Wu 2012, Li 2013]
- 163 s-1 for L-arginine (pH 8.0, 30°C, wild-type enzyme); Locusta migratoria manilensis [Wu 2014]
- 170 s-1 for L-arginine (pH 8.0, 15°C, recombinant enzyme); Neocaridina denticulata [Suzuki 2014]
- 172.7 s-1 for L-arginine (pH 7.5, 30°C, arginine kinase TcAK1); Tribolium castaneum [Zhang 2020]
- 174 s-1 for L-arginine (pH 8.0, 20°C, recombinant enzyme); Neocaridina denticulata [Suzuki 2014]
- 18.09 s-1 for ATP (mutant enzyme H64G); Apostichopus japonicus [Uda 2004]
- 18.09 s-1 for L-arginine (mutant enzyme H64G); Apostichopus japonicus [Uda 2004]
- 18.1 s-1 for ATP (25°C, H60R mutant of domain 2); Corbicula japonica [Suzuki 2003]
- 18.1 s-1 for L-Arg (25°C, H60R mutant of domain 2); Corbicula japonica [Suzuki 2003]
- 18.6 s-1 for ATP (wild-type enzyme, pH and temperature not specified in the publication); Daphnia magna [Rao 2020]
- 18.6 s-1 for L-arginine (wild-type enzyme, pH and temperature not specified in the publication); Daphnia magna [Rao 2020]
- 18.66 s-1 for L-Arg (wild type enzyme); Apostichopus japonicus [Zhang 2006b]
- 180 s-1 for ATP (pH 8.0, 25°C, recombinant enzyme); Caenorhabditis elegans [Fraga 2015]
- 180 s-1 for L-arginine (pH 8.0, 25°C, recombinant enzyme); Caenorhabditis elegans [Fraga 2015]
- 183 s-1 for L-arginine (pH 8.0, 17.5°C, recombinant enzyme); Neocaridina denticulata [Suzuki 2014]
- 187 s-1 for L-Arg (mutant two-domain-enzyme D1-Lys6-D2, in 100 mM Tris/HCl, pH 8.0 at 25°C); Anthopleura japonica [Tada 2010]
- 196 s-1 for L-arginine (pH 8.0, 22.5°C, recombinant enzyme); Neocaridina denticulata [Suzuki 2014]
- 2-3.7 s-1 for D-Arg (the reaction mixture contains 100 mM Tris/HCl (pH 8), 750 mM KCl, 250 mM Mg-acetate, 25 mM phosphoenolpyruvate made up in 100 mM imidazole/HCl (pH 7), 5 mM NADH made up in Tris/HCl (pH 8), pyruvate kinase/lactate dehydrogenase mixture made up in 100 mM imidazole/HCl (pH 7), 100 mM ATP made up in 100 mM imidazole/HCl (pH 7), and recombinant enzyme, at 25°C); Sabellastarte spectabilis [Uda 2007]
- 2.02 s-1 for ATP (pH 8, 25°C); Cissites cephalotes [Tanaka 2007]
- 2.02 s-1 for L-Arg (in 100 mM Tris/HCl (pH 8), 750 mM KCl, 250 mM Mg-acetate, 25 mM phosphoenolpyruvate, at 25°C); Cissites cephalotes [Tanaka 2007]
- 2.02 s-1 for L-Arg (pH 8, 25°C); Cissites cephalotes [Tanaka 2007]
- 2.17 s-1 for ADP (mutant enzyme E314D); Limulus polyphemus [Pruett 2003]
- 2.17 s-1 for N5-(N-phosphonocarbamimidoyl)-L-ornithine (mutant enzyme E314S); Limulus polyphemus [Pruett 2003]
- 2.73 s-1 for L-Arg (two-domain enzyme, in 100 mM Tris-HCl (pH 8.0), at 10°C); Abyssogena kaikoi [Suzuki 2012]
- 212.9 s-1 for L-arginine (wild-type two-domain enzyme); Abyssogena kaikoi [Uda 2008]
- 217 s-1 for L-arginine (pH 8.0, 25°C, recombinant enzyme); Neocaridina denticulata [Suzuki 2014]
- 22 s-1 for Nomega-phospho-L-arginine (pH 7.5, 30°C, arginine kinase TcAK1); Tribolium castaneum [Zhang 2020]
- 22.8 s-1 for ATP (mutant enzyme S282G); Apostichopus japonicus [Uda 2004]
- 22.8 s-1 for L-arginine (mutant enzyme S282G); Apostichopus japonicus [Uda 2004]
- 22.9 s-1 for ATP (wild-type two-domain enzyme); Abyssogena kaikoi [Uda 2008]
- 23.33 s-1 for L-Arg (mutant enzyme Q53E, in 100 mM Tris, pH 8.0, at 30°C); Apostichopus japonicus [Wu 2011]
- 24.4 s-1 for ATP (pH 7.9, 25°C, mutant enzyme N62G/K193G); Crassostrea sp. [Fujimoto 2005]
- 24.4 s-1 for L-arginine (pH 7.9, 25°C, mutant enzyme N62G/K193G); Crassostrea sp. [Fujimoto 2005]
- 244 s-1 for L-arginine (pH 8.0, 20°C, recombinant enzyme); Neocaridina denticulata [Suzuki 2014]
- 25.3 s-1 for ATP (pH 7.9, 25°C, mutant enzyme N62G); Crassostrea sp. [Fujimoto 2005]
- 25.3 s-1 for L-arginine (pH 7.9, 25°C, mutant enzyme N62G); Crassostrea sp. [Fujimoto 2005]
- 25.7 s-1 for ATP (wild-type enzyme); Apostichopus japonicus [Uda 2004]
- 25.7 s-1 for L-Arg (native wild type enzyme, in 100 mM Tris, pH 8.0, at 30°C); Apostichopus japonicus [Wu 2011]
- 25.7 s-1 for L-arginine (wild-type enzyme); Apostichopus japonicus [Uda 2004]
- 27.3 s-1 for L-(+)-(S)-canavanine; Manduca sexta [Rosenthal 1977]
- 272 s-1 for L-arginine (pH 8.0, 25°C, recombinant enzyme); Neocaridina denticulata [Suzuki 2014]
- 29.18 s-1 for ATP; Toxocara canis [Wickramasinghe 2007]
- 29.18 s-1 for L-Arg; Toxocara canis [Wickramasinghe 2007]
- 29.93 s-1 for L-Arg (recombinant wild type enzyme, in 100 mM Tris, pH 8.0, at 30°C); Apostichopus japonicus [Wu 2011]
- 3.31 s-1 for ATP (mutant enzyme F63G); Apostichopus japonicus [Uda 2004]
- 3.31 s-1 for L-arginine (mutant enzyme F63G); Apostichopus japonicus [Uda 2004]
- 3.97 s-1 for L-Arg (mutant enzyme F315H); Apostichopus japonicus [Zhang 2006b]
- 32.4 s-1 for ATP (pH 7.9, 25°C, mutant enzyme K193G); Crassostrea sp. [Fujimoto 2005]
- 32.4 s-1 for L-arginine (pH 7.9, 25°C, mutant enzyme K193G); Crassostrea sp. [Fujimoto 2005]
- 33.4 s-1 for ATP (isoform AK2 mutant Y89Q, using L-arginine as cosubstrate, in 100 mM Tris/HCl (pH 8.0), at 25°C); Sabellastarte spectabilis [Uda 2010]
- 34.8 s-1 for L-Arg (mutant enzyme A105S, in 4.76 mM Tris-HCl (pH 8.0), at 25°C); Ascaris suum [Nagataki 2012]
- 343 s-1 for L-arginine (pH 8.0, 30°C, recombinant enzyme); Neocaridina denticulata [Suzuki 2014]
- 35.4 s-1 for L-Arg (the reaction mixture contains 100 mM Tris/HCl (pH 8), 750 mM KCl, 250 mM Mg-acetate, 25 mM phosphoenolpyruvate made up in 100 mM imidazole/HCl (pH 7), 5 mM NADH made up in Tris/HCl (pH 8), pyruvate kinase/lactate dehydrogenase mixture made up in 100 mM imidazole/HCl (pH 7), 100 mM ATP made up in 100 mM imidazole/HCl (pH 7), and recombinant enzyme, at 25°C); Sabellastarte spectabilis [Uda 2007]
- 36.6 s-1 for ATP (wild type enzyme isoform AK2, using D-arginine as cosubstrate, in 100 mM Tris/HCl (pH 8.0), at 25°C); Sabellastarte spectabilis [Uda 2010]
- 38.9 s-1 for ATP (pH 7.5, 25°C, recombinant enzyme); Myzostoma cirriferum [Yano 2016]
- 38.9 s-1 for L-arginine (pH 7.5, 25°C, recombinant enzyme); Myzostoma cirriferum [Yano 2016]
- 39.5 s-1 for ATP (wild type isoform AK2, using L-arginine as cosubstrate, in 100 mM Tris/HCl (pH 8.0), at 25°C); Sabellastarte spectabilis [Uda 2010]
- 4.3 s-1 for L-Arg (two-domain enzyme, in 100 mM Tris-HCl (pH 8.0), at 25°C); Abyssogena kaikoi [Suzuki 2012]
- 4.38 s-1 for L-Arg (mutant enzyme Q53A/D57A, in 100 mM Tris, pH 8.0, at 30°C); Apostichopus japonicus [Wu 2011]
- 40 s-1 for ATP (pH 8.0, 25°C, recombinant enzyme); Caenorhabditis elegans [Fraga 2015]
- 40 s-1 for L-arginine (pH 8.0, 25°C, recombinant enzyme); Caenorhabditis elegans [Fraga 2015]
- 40.8 s-1 for ATP (pH 7.9, 25°C, mutant enzyme K193R); Crassostrea sp. [Fujimoto 2005]
- 40.8 s-1 for D-Arg (wild type enzyme isoform AK2, in 100 mM Tris/HCl (pH 8.0), at 25°C); Sabellastarte spectabilis [Uda 2010]
- 40.8 s-1 for L-arginine (pH 7.9, 25°C, mutant enzyme K193R); Crassostrea sp. [Fujimoto 2005]
- 41 s-1 for ATP (isoform AK2 mutant G54A, using L-arginine as cosubstrate, in 100 mM Tris/HCl (pH 8.0), at 25°C); Sabellastarte spectabilis [Uda 2010]
- 41.9 s-1 for ATP (isoform AK2 mutant Y89Q, using D-arginine as cosubstrate, in 100 mM Tris/HCl (pH 8.0), at 25°C); Sabellastarte spectabilis [Uda 2010]
- 41.9 s-1 for ATP (pH 7.9, 25°C, mutant enzyme N62D); Crassostrea sp. [Fujimoto 2005]
- 41.9 s-1 for L-arginine (pH 7.9, 25°C, mutant enzyme N62D); Crassostrea sp. [Fujimoto 2005]
- 42.1 s-1 for ATP (pH 7.9, 25°C, mutant enzyme N62D/K193R); Crassostrea sp. [Fujimoto 2005]
- 42.1 s-1 for L-arginine (pH 7.9, 25°C, mutant enzyme N62D/K193R); Crassostrea sp. [Fujimoto 2005]
- 43.2 s-1 for ATP (isoform AK2 mutant G54S, using L-arginine as cosubstrate, in 100 mM Tris/HCl (pH 8.0), at 25°C); Sabellastarte spectabilis [Uda 2010]
- 43.3 s-1 for ATP (isoform AK2 mutant L64V, using L-arginine as cosubstrate, in 100 mM Tris/HCl (pH 8.0), at 25°C); Sabellastarte spectabilis [Uda 2010]
- 43.3 s-1 for L-Arg (mutant enzyme A105S/S106G, in 4.76 mM Tris-HCl (pH 8.0), at 25°C); Ascaris suum [Nagataki 2012]
- 431 s-1 for Nomega-phospho-L-Arg; Manduca sexta [Rosenthal 1977]
- 44.7 s-1 for ATP (25°C, domain 2); Corbicula japonica [Suzuki 2003]
- 44.7 s-1 for L-Arg (25°C, domain 2); Corbicula japonica [Suzuki 2003]
- 45 s-1 for ATP (pH 8.0, 25°C, recombinant enzyme); Caenorhabditis elegans [Fraga 2015]
- 45 s-1 for L-arginine (pH 8.0, 25°C, recombinant enzyme); Caenorhabditis elegans [Fraga 2015]
- 45.1 s-1 for L-Arg (mutant enzyme S106G, in 4.76 mM Tris-HCl (pH 8.0), at 25°C); Ascaris suum [Nagataki 2012]
- 45.9 s-1 for L-Arg (recombinant wild type enzyme, in 4.76 mM Tris-HCl (pH 8.0), at 25°C); Ascaris suum [Nagataki 2012]
- 459 s-1 for L-arginine (pH 8.0, 35°C, recombinant enzyme); Neocaridina denticulata [Suzuki 2014]
- 46 s-1 for L-Arg (wild type enzyme isoform AK2, in 100 mM Tris/HCl (pH 8.0), at 25°C); Sabellastarte spectabilis [Uda 2010]
- 47.5 s-1 for ATP (pH 7.9, 25°C, wild-type enzyme); Crassostrea sp. [Fujimoto 2005]
- 47.5 s-1 for L-arginine (pH 7.9, 25°C, wild-type enzyme); Crassostrea sp. [Fujimoto 2005]
- 5.54 s-1 for L-Arg (mutant enzyme S312R/F315H/V319E); Apostichopus japonicus [Zhang 2006b]
- 5.8 s-1 for L-Arg (25°C); Sabellastarte spectabilis [Uda 2007]
- 50.1 s-1 for ATP (isoform AK2 mutant L64I, using L-arginine as cosubstrate, in 100 mM Tris/HCl (pH 8.0), at 25°C); Sabellastarte spectabilis [Uda 2010]
- 50.7 s-1 for L-phosphocanavanine; Manduca sexta [Rosenthal 1977]
- 54.16 s-1 for ATP (pH 8.0, 30°C, recombinant mutant T273G); Locusta migratoria manilensis [Wu 2014]
- 54.16 s-1 for L-arginine (pH 8.0, 30°C, recombinant mutant T273G); Locusta migratoria manilensis [Wu 2014]
- 56.21 s-1 for L-Arg (mutant enzyme L113K, in 100 mM Tris, pH 8.0, at 30°C); Locusta migratoria manilensis [Li 2013]
- 6.74 s-1 for L-arginine (pH 7.5, 30°C); Frankliniella occidentalis [Dong 2019]
- 60.3 s-1 for ATP (pH 8.6, 30°C, mutant enzyme P272R); Locusta migratoria manilensis [Wu 2008a]
- 60.36 s-1 for L-Arg (mutant enzyme I121D, in 100 mM Tris, pH 8.0, at 30°C); Locusta migratoria manilensis [Wu 2012]
- 60.7 s-1 for ATP (isoform AK2 mutant G54S, using D-arginine as cosubstrate, in 100 mM Tris/HCl (pH 8.0), at 25°C); Sabellastarte spectabilis [Uda 2010]
- 60.97 s-1 for ATP (pH 8.0, 30°C, recombinant mutant T273A); Locusta migratoria manilensis [Wu 2014]
- 60.97 s-1 for L-arginine (pH 8.0, 30°C, recombinant mutant T273A); Locusta migratoria manilensis [Wu 2014]
- 61.5 s-1 for D-Arg (isoform AK2 mutant Y89Q, in 100 mM Tris/HCl (pH 8.0), at 25°C); Sabellastarte spectabilis [Uda 2010]
- 61.8 s-1 for ATP (isoform AK2 mutant L64V, using D-arginine as cosubstrate, in 100 mM Tris/HCl (pH 8.0), at 25°C); Sabellastarte spectabilis [Uda 2010]
- 62.3 s-1 for L-Arg (isoform AK2 mutant L64V, in 100 mM Tris/HCl (pH 8.0), at 25°C); Sabellastarte spectabilis [Uda 2010]
- 63.4 s-1 for ATP (pH 8.0, 25°C, recombinant His6-tagged isozyme AK2); Tetrahymena pyriformis [Michibata 2014]
- 63.4 s-1 for L-arginine (pH 8.0, 25°C, recombinant His6-tagged isozyme AK2); Tetrahymena pyriformis [Michibata 2014]
- 64.43 s-1 for L-Arg (mutant enzyme L113D, in 100 mM Tris, pH 8.0, at 30°C); Locusta migratoria manilensis [Li 2013]
- 65.8 s-1 for ATP (isoform AK2 mutant G54A, using D-arginine as cosubstrate, in 100 mM Tris/HCl (pH 8.0), at 25°C); Sabellastarte spectabilis [Uda 2010]
- 678 s-1 for L-Arg (wild type two-domain-enzyme D1-D2, in 100 mM Tris/HCl, pH 8.0 at 25°C); Anthopleura japonica [Tada 2010]
- 68.3 s-1 for ATP (isoform AK2 mutant L64I, using D-arginine as cosubstrate, in 100 mM Tris/HCl (pH 8.0), at 25°C); Sabellastarte spectabilis [Uda 2010]
- 7.4 s-1 for L-Arg (isolated domain 2, in 100 mM Tris-HCl (pH 8.0), at 10°C); Abyssogena kaikoi [Suzuki 2012]
- 70.93 s-1 for L-Arg (mutant enzyme I121K, in 100 mM Tris, pH 8.0, at 30°C); Locusta migratoria manilensis [Wu 2012]
- 73.3 s-1 for ATP (25°C, two-domain enzyme); Corbicula japonica [Suzuki 2003]
- 73.3 s-1 for L-Arg (25°C, two-domain enzyme); Corbicula japonica [Suzuki 2003]
- 74.6 s-1 for ATP (pH 8.6, 30°C, mutant enzyme Y75F/P272G); Locusta migratoria manilensis [Wu 2008a]
- 75 s-1 for L-arginine (pH 8.6, 30°C); Polybetes pythagoricus [Laino 2017]
- 75.4 s-1 for L-Arg (isoform AK2 mutant L64I, in 100 mM Tris/HCl (pH 8.0), at 25°C); Sabellastarte spectabilis [Uda 2010]
- 77.8 s-1 for L-Arg (isoform AK2 mutant Y89Q, in 100 mM Tris/HCl (pH 8.0), at 25°C); Sabellastarte spectabilis [Uda 2010]
- 79.2 s-1 for ATP (pH 8.6, 30°C, mutant enzyme P272G); Locusta migratoria manilensis [Wu 2008a]
- 8.8 s-1 for L-Arg; Locusta migratoria manilensis [Wu 2007a]
- 8.92 s-1 for ATP (25°C, H60G mutant of domain 2); Corbicula japonica [Suzuki 2003]
- 8.92 s-1 for L-Arg (25°C, H60G mutant of domain 2); Corbicula japonica [Suzuki 2003]
- 81 s-1 for L-Arg (in 100 mM Tris-HCl (pH 8), 750 mM KCl, 250 mM Mg-acetate, 25 mM phosphoenolpyruvate, 5 mM NADH, at 25°C); Toxocara canis [Wickramasinghe 2007]
- 81.2 s-1 for L-Arg (isoform AK2 mutant G54S, in 100 mM Tris/HCl (pH 8.0), at 25°C); Sabellastarte spectabilis [Uda 2010]
- 84.8 s-1 for L-arginine (pH 8.0, 20°C); Euphausia superba [Si 2014]
- 86.7 s-1 for D-Arg (isoform AK2 mutant G54S, in 100 mM Tris/HCl (pH 8.0), at 25°C); Sabellastarte spectabilis [Uda 2010]
- 88 s-1 for ATP (pH 8.0, 30°C, recombinant wild-type enzyme); Sulfurovum lithotrophicum [Suzuki 2013]
- 88 s-1 for L-arginine (pH 8.0, 25°C, recombinant wild-type enzyme); Sulfurovum lithotrophicum [Suzuki 2013]
- 89 s-1 for L-Arg (mutant two-domain-enzyme D1(Y68G)-D2, in 100 mM Tris/HCl, pH 8.0 at 25°C); Anthopleura japonica [Tada 2010]
- 9.22 s-1 for ATP (mutant enzyme Y89R); Apostichopus japonicus [Uda 2004]
- 9.22 s-1 for L-arginine (mutant enzyme Y89R); Apostichopus japonicus [Uda 2004]
- 9.53 s-1 for ATP (25°C, D197G mutant of domain 2); Corbicula japonica [Suzuki 2003]
- 9.53 s-1 for L-Arg (25°C, D197G mutant of domain 2); Corbicula japonica [Suzuki 2003]
- 90.7 s-1 for D-Arg (isoform AK2 mutant L64I, in 100 mM Tris/HCl (pH 8.0), at 25°C); Sabellastarte spectabilis [Uda 2010]
- 90.7 s-1 for D-Arg (isoform AK2 mutant L64V, in 100 mM Tris/HCl (pH 8.0), at 25°C); Sabellastarte spectabilis [Uda 2010]

References:
[Storey 1977] Storey, K.B. Purification and characterization of arginine kinase from the mantle muscle of the squid, Symplectoteuthis oualaniensis. Role of the phosphagen/phosphagen kinase system in a highly aerobic muscle (1977), Arch. Biochem. Biophys., 179, 518-526.
[Rosenthal 1977] Rosenthal, G.A.; Dahlman, D.L.; Robinson, G.W. L-Arginine kinase from tobacco hornworm, Manduca sexta (L.). Purification, properties, and interaction with L-canavanine (1977), J. Biol. Chem., 252, 3679-3683.
[Rockstein 1972] Rockstein, M.; Kumar, S.S. Arginine kinase from the housefly, Musca domestica. Purification and properties (1972), Insect Biochem., 2, 344-352.
[Robin 1971] Robin, Y.; Klotz, C.; van Thoai, N. Unspecific arginine kinase of molecular weight 150000 (1971), Eur. J. Biochem., 21, 170-178.
[Suzuki 2003] Suzuki, T.; Tomoyuki, T.; Uda, K. Kinetic properties and structural characteristics of an unusual two-domain arginine kinase of the clam Corbicula japonica (2003), FEBS Lett., 533, 95-98.
[Platzer 1999] Platzer, E.G.; Wang, W.; Thompson, S.N.; Borchardt, D.B. Arginine kinase and phosphoarginine, a functional phosphagen, in the rhabditoid nematode Steinernema carpocapsae (1999), J. Parasitol., 85, 603-607.
[Suzuki 2000] Suzuki, T.; Fukuta, H.; Nagato, H.; Umekawa, M. Arginine kinase from Nautilus pompilius, a living fossil. Site-directed mutagenesis studies on the role of amino acid residues in the Guanidino specificity region (2000), J. Biol. Chem., 275, 23884-23890.
[Brown 2004b] Brown, A.E.; Grossman, S.H. The mechanism and modes of inhibition of arginine kinase from the cockroach (Periplaneta americana) (2004), Arch. Insect Biochem. Physiol., 57, 166-177.
[Fujimoto 2005] Fujimoto, N.; Tanaka, K.; Suzuki, T. Amino acid residues 62 and 193 play the key role in regulating the synergism of substrate binding in oyster arginine kinase (2005), FEBS Lett., 579, 1688-1692.
[Pruett 2003] Pruett, P.S.; Azzi, A.; Clark, S.A.; Yousef, M.S.; Gattis, J.L.; Somasundaram, T.; Ellington, W.R.; Chapman, M.S. The putative catalytic bases have, at most, an accessory role in the mechanism of arginine kinase (2003), J. Biol. Chem., 278, 26952-26957.
[Uda 2004] Uda, K.; Suzuki, T. Role of amino acid residues on the GS region of Stichopus arginine kinase and Danio creatine kinase (2004), Protein J., 23, 53-64.
[Wu 2007a] Wu, Q.Y.; Li, F.; Zhu, W.J.; Wang, X.Y. Cloning, expression, purification, and characterization of arginine kinase from Locusta migratoria manilensis (2007), Comp. Biochem. Physiol. B Biochem. Mol. Biol., 148, 355-362.
[Wickramasinghe 2007] Wickramasinghe, S.; Uda, K.; Nagataki, M.; Yatawara, L.; Rajapakse, R.P.; Watanabe, Y.; Suzuki, T.; Agatsuma, T. Toxocara canis: molecular cloning, characterization, expression and comparison of the kinetics of cDNA-derived arginine kinase (2007), Exp. Parasitol., 117, 124-132.
[Tanaka 2007] Tanaka, K.; Ichinari, S.; Iwanami, K.; Yoshimatsu, S.; Suzuki, T. Arginine kinase from the beetle Cissites cephalotes (Olivier). Molecular cloning, phylogenetic analysis and enzymatic properties (2007), Insect Biochem. Mol. Biol., 37, 338-345.
[Zhang 2006b] Zhang, J.W.; Zhao, T.J.; Wang, S.L.; Guo, Q.; Liu, T.T.; Zhao, F.; Wang, X.C. The roles of C-terminal loop residues of dimeric arginine kinase from sea cucumber Stichopus japonicus in catalysis, specificity and structure (2006), Int. J. Biol. Macromol., 38, 203-210.
[Uda 2007] Uda, K.; Suzuki, T. A novel arginine kinase with substrate specificity towards D-arginine (2007), Protein J., 26, 281-291.
[Wu 2007b] Wu, Q.; Li, F.; Zhu, W.; Wang, X. Cloning, expression, purification, and characterization of arginine kinase from Locusta migratoria manilensis (2007), Comp. Biochem. Physiol. B, 148B, 355-362.
[Andrews 2008] Andrews, L.D.; Graham, J.; Snider, M.J.; Fraga, D. Characterization of a novel bacterial arginine kinase from Desulfotalea psychrophila (2008), Comp. Biochem. Physiol. B, 150, 312-319.
[Uda 2008] Uda, K.; Yamamoto, K.; Iwasaki, N.; Iwai, M.; Fujikura, K.; Ellington, W.R.; Suzuki, T. Two-domain arginine kinase from the deep-sea clam Calyptogena kaikoi - evidence of two active domains (2008), Comp. Biochem. Physiol. B, 151, 176-182.
[Wu 2008a] Wu, Q.Y.; Li, F.; Wang, X.Y. Evidence that amino-acid residues are responsible for substrate synergism of locust arginine kinase (2008), Insect Biochem. Mol. Biol., 38, 59-65.
[Tada 2008] Tada, H.; Nishimura, Y.; Suzuki, T. Cooperativity in the two-domain arginine kinase from the sea anemone Anthopleura japonicus (2008), Int. J. Biol. Macromol., 42, 46-51.
[Wang 2009] Wang, J.S.; Zheng, Z.L.; Lei, J.; Pan, J.C.; Zou, G.L. Cloning, expression, characterization and phylogenetic analysis of arginine kinase from greasyback shrimp (Metapenaeus ensis) (2009), Comp. Biochem. Physiol. B, 153, 268-274.
[Werr 2009] Werr, M.; Cramer, J.; Ilg, T. Identification and characterization of two arginine kinases from the parasitic insect Ctenocephalides felis (2009), Insect Biochem. Mol. Biol., 39, 634-645.
[Wu 2011] Wu, Q.Y.; Li, F.; Wang, X.Y.; Chen, Z.J. Impact of inter-subunit interactions on the dimeric arginine kinase activity and structural stability (2011), Arch. Biochem. Biophys., 512, 61-68.
[Tada 2010] Tada, H.; Suzuki, T. Cooperativity in the two-domain arginine kinase from the sea anemone Anthopleura japonicus. II. Evidence from site-directed mutagenesis studies (2010), Int. J. Biol. Macromol., 47, 250-254.
[Wu 2012] Wu, Q.Y.; Li, F.; Wang, X.Y.; Xu, K.L. Evidence that the amino acid residue Ile121 is involved in arginine kinase activity and structural stability (2012), Int. J. Biol. Macromol., 51, 369-377.
[Li 2013] Li, F.; Wu, Q.Y.; Wang, X.Y. The amino acid residue L113 is involved in arginine kinase activity and structural stability (2013), Int. J. Biol. Macromol., 52, 198-205.
[Bragg 2012] Bragg, J.; Rajkovic, A.; Anderson, C.; Curtis, R.; Van Houten, J.; Begres, B.; Naples, C.; Snider, M.; Fraga, D.; Singer, M. Identification and characterization of a putative arginine kinase homolog from Myxococcus xanthus required for fruiting body formation and cell differentiation (2012), J. Bacteriol., 194, 2668-2676.
[Nagataki 2012] Nagataki, M.; Uda, K.; Jarilla, B.R.; Tokuhiro, S.; Wickramasinghe, S.; Suzuki, T.; Blair, D.; Agatsuma, T. Molecular and catalytic properties of an arginine kinase from the nematode Ascaris suum (2012), J. Helminthol., 86, 276-286.
[Uda 2010] Uda, K.; Matumoto, A.; Suzuki, T. Identification of the key amino acid residues in Sabellastarte arginine kinase for distinguishing chiral guanidino substrates (d- and l-arginine) (2010), J. Mol. Catal. B, 64, 75-80.
[Suzuki 2012] Suzuki, T.; Yamamoto, K.; Tada, H.; Uda, K. Cold-adapted features of arginine kinase from the deep-sea clam Calyptogena kaikoi (2012), Mar. Biotechnol., 14, 294-303.
[Ilg 2012] Ilg, T.; Werr, M. Arginine kinase of the sheep blowfly Lucilia cuprina: Gene identification and characterization of the native and recombinant enzyme (2012), Pestic. Biochem. Physiol., 102, 115-123.
[Michibata 2014] Michibata, J.; Okazaki, N.; Motomura, S.; Uda, K.; Fujiwara, S.; Suzuki, T. Two arginine kinases of Tetrahymena pyriformis: characterization and localization (2014), Comp. Biochem. Physiol. B, 171, 34-41.
[Fraga 2015] Fraga, D.; Aryal, M.; Hall, J.E.; Rae, E.; Snider, M. Characterization of the arginine kinase isoforms in Caenorhabditis elegans (2015), Comp. Biochem. Physiol. B, 187, 85-101.
[Yano 2016] Yano, D.; Mimura, S.; Uda, K.; Suzuki, T. Arginine kinase from Myzostoma cirriferum, a basal member of annelids (2016), Comp. Biochem. Physiol. B, 198, 73-78.
[Suzuki 2013] Suzuki, T.; Soga, S.; Inoue, M.; Uda, K. Characterization and origin of bacterial arginine kinases (2013), Int. J. Biol. Macromol., 57, 273-277.
[Wu 2014] Wu, Q.Y.; Guo, H.Y.; Geng, H.L.; Ru, B.M.; Cao, J.; Chen, C.; Zeng, L.Y.; Wang, X.Y.; Li, F.; Xu, K.L. T273 plays an important role in the activity and structural stability of arginine kinase (2014), Int. J. Biol. Macromol., 63, 21-28.
[Si 2014] Si, Y.X.; Song, J.J.; Fang, N.Y.; Wang, W.; Wang, Z.J.; Yang, J.M.; Qian, G.Y.; Yin, S.J.; Park, Y.D. Purification, characterization, and unfolding studies of arginine kinase from Antarctic krill (2014), Int. J. Biol. Macromol., 67, 426-432.
[Suzuki 2014] Suzuki, T.; Kanou, Y. Two distinct arginine kinases in Neocaridina denticulate: psychrophilic and mesophilic enzymes (2014), Int. J. Biol. Macromol., 67, 433-438.
[Zhang 2020] Zhang, N.; Jiang, H.; Meng, X.; Qian, K.; Liu, Y.; Song, Q.; Stanley, D.; Wu, J.; Park, Y.; Wang, J. Broad-complex transcription factor mediates opposing hormonal regulation of two phylogenetically distant arginine kinase genes in Tribolium castaneum (2020), Commun. Biol., 3, 631 .
[Dong 2019] Dong, F.; Zhang, N.; Xie, Z.; Meng, X.; Qian, K.; Ji, C.; Lu, M.; Du, Y.; Wang, J. Characterization and in vitro expression of arginine kinase gene in the invasive western flower thrips, Frankliniella occidentalis (2019), Comp. Biochem. Physiol. B, 229, 51-57 .
[Rao 2020] Rao, Z.; Kim, S.Y.; Li, X.; Kim, D.S.; Kim, Y.J.; Park, J.H. Insight into structural aspects of histidine 284 of Daphnia magna arginine kinase (2020), Mol. Cells, 43, 784-792 .
[Laino 2017] Laino, A.; Lopez-Zavala, A.A.; Garcia-Orozco, K.D.; Carrasco-Miranda, J.S.; Santana, M.; Stojanoff, V.; Sotelo-Mundo, R.R.; Garcia, C.F. Biochemical and structural characterization of a novel arginine kinase from the spider Polybetes pythagoricus (2017), PeerJ, 5, e3787 .